Gluconeogenesis in Burkholderia pseudomallei (strain 668)

Class: Carbohydrate biosynthesis

Member: Fructose-1,6-bisphosphatase class 1, gene fbp (BURPS668_2925), UniProt A3NC72, EC 3.1.3.11
  beta-D-fructose 1,6-bisphosphate + H2O = beta-D-fructose 6-phosphate + phosphate [RHEA:11064]
  Cofactors: Mg(2+)
  Location: Cytoplasm
  Evidence for the pathway: by sequence model
Member: Glucose-6-phosphate isomerase, gene pgi (BURPS668_2308), UniProt A3NAH2, EC 5.3.1.9
  alpha-D-glucose 6-phosphate = beta-D-fructose 6-phosphate [RHEA:11816]
  Location: Cytoplasm
  Evidence for the pathway: by sequence model
